Regulon: PDR3 regulon
Organism: Saccharomyces cerevisiae S288C
Source: Gene Ontology annotations (SGD)
Regulator gene: S000000101, drug-responsive transcription factor PDR3

Activated targets (3):
- PDR5 (S000005679), ATP-binding cassette multidrug transporter PDR5: target of positive regulation of transcription by RNA polymerase II, mutant phenotype, during or as part of cellular response to xenobiotic stimulus, PMID 8798494
- PDR3 (S000000101), drug-responsive transcription factor PDR3: target of positive regulation of transcription by RNA polymerase II, mutant phenotype, during or as part of cellular response to xenobiotic stimulus, PMID 9428726
- PDR15 (S000002814), ATP-binding cassette multidrug transporter PDR15: target of positive regulation of transcription by RNA polymerase II, mutant phenotype, during or as part of cellular response to xenobiotic stimulus, PMID 9428726
